Organism: Homo sapiens

Complexes listed under this subunit:
- [this subunit] x2 [PDB; PDB:1aox, PDB:5hj2]
- [this subunit] x2, COL26A1 x3 [PDB; PDB:4bj3]

Subunit: ITGA2